Left side:
- aurachin C epoxide: CHEBI:90889; formula C25H33NO3, charge 0; SMILES CC(C)=CCC/C(C)=C/CC/C(C)=C/CC12OC1(C)N(O)c1ccccc1C2=O
Right side:
- 2-hydroxy-1a-methyl-7a-[(2E,6E)-farnesyl]-1a,2-dihydrooxireno[2,3-b]quinolin-7(7aH)-one [3-farnesyl-3-hydroxy-2-methyl-1-oxo-1λ5-quinolin-4-one]: CHEBI:90890; formula C25H33NO3, charge 0; SMILES CC(C)=CCC/C(C)=C/CC/C(C)=C/CC1(O)C(=O)c2ccccc2[N+]([O-])=C1C
Reaction SMILES (left to right): CC(C)=CCC/C(C)=C/CC/C(C)=C/CC12OC1(C)N(O)C1=C(C=CC=C1)C2=O>>CC(C)=CCC/C(C)=C/CC/C(C)=C/CC1(O)C(=O)C2=C(C=CC=C2)[N+]([O-])=C1C
Status: approved, chemically balanced.

Enzymes curated in Swiss-Prot (1 proteins, 1 organisms):
- Allostigmatella aurantiaca (Stigmatella aurantiaca): auaG, Aurachin C monooxygenase/isomerase (H1ZZA4; physiological direction left-to-right; curator inference; PMID:22907798)

Literature: PMID:22907798

These participants make up RHEA:49016: aurachin C epoxide = 2-hydroxy-1a-methyl-7a-[(2E,6E)-farnesyl]-1a,2-dihydrooxireno[2,3-b]quinolin-7(7aH)-one
Cross-references: MetaCyc RXN-17356
Comment: RHEA:49016 part of RHEA:49000 RHEA:49016 part of RHEA:49004
